p53 attenuates AKT signaling by modulating membrane phospholipid composition
p53 attenuates AKT signaling by modulating membrane phospholipid composition. Natalia Rueda-Rincon, et al. Oncotarget. 2015 Aug 28;6(25):21240-21254. PMC4673262, F8

In addition to the previously reported p53-AKT crosstalk involving AKT-induced activation of MDM2 and p53-mediated induction of the phosphatase and tensin homolog (PTEN) (blue), p53 affects AKT activation through a novel indirect mechanism involving activation of the p53-target p21, which prevents phosphorylation of the retinoblastoma (Rb) protein maintaining E2F-regulated genes in a repressed state (green). This leads to down-regulation of the expression of SREBP1c and its downstream target SCD, resulting in a decrease in mono-unsaturation of membrane phospholipids, decreased PIP2 and PIP3 levels, and ultimately decreased phosphorylation and activation of AKT (orange). PTEN (phosphatase and tensin homolog), MDM2 (murine double minute 2), AKT (v-akt murine thymoma viral oncogene), p21 (cyclin-dependent kinase inhibitor 1A), Rb (retinoblastoma), E2F (E2F transcription factor), SREBP1c (sterol regulatory element bindingprotein-1c), SCD (stearoyl CoA desaturase 1), PL (phospholipid), PIP2 (phosphatidylinositol-(4, 5)-triphosphate), PIP3 (phosphatidylinositol-(3, 4, 5)-triphosphate).

Possible Mus musculus genes, matched automatically to the figure's text: Pten, Mdm2, pl
